MNXR106909: reaction in the MetaNetX namespace

Reaction: Reduced acceptor (MNXM1102419) + 4-hydroxybenzaldehyde (MNXM577) + O2 (MNXM735438) = 4-hydroxybenzoate (MNXM164) + Acceptor (MNXM8975) + H2O (WATER)
Not balanced or not checked.
Compounds:
- Reduced acceptor (MNXM1102419; keggC:C00030)
- 4-hydroxybenzaldehyde (MNXM577; chebi:17597), C7H6O2, charge 0, SMILES O=CC1=CC=C(O)C=C1
- O2 (MNXM735438; chebi:15379), O2, charge 0, SMILES O=O
- 4-hydroxybenzoate (MNXM164; chebi:17879), C7H5O3, charge -1, SMILES O=C([O-])C1=CC=C(O)C=C1
- Acceptor (MNXM8975; keggC:C00028)
- H2O (WATER; mnx:WATER), H2O, charge 0, SMILES [H]O[H]
EC numbers: 1.14.99.-

The same reaction in each source database:
- KEGG R01303: 4-Hydroxybenzoate + Acceptor + H2O <=> 4-Hydroxybenzaldehyde + Reduced acceptor + Oxygen
